# ATP6V1B1
Organism: Homo sapiens
Identifier: P15313
Protein name: V-type proton ATPase subunit B, kidney isoform

Regulation collected from pathway and interaction resources:
Binding partners, no direction known: ACTN4 [HPRD, SPIKE; PMID 10915794, 16713569]

Intercellular roles and location: intracellular, plasma membrane, receptor